# Protein ARG5,6, mitochondrial (ARG5, YER069W, UniProt Q01217); also called N-acetyl-gamma-glutamyl-phosphate reductase, N-acetyl-glutamate semialdehyde dehydrogenase, NAGSA dehydrogenase, Acetylglutamate kinase, N-acetyl-L-glutamate 5-phosphotransferase, NAG kinase, AGK

Organism: Saccharomyces cerevisiae S288C
EC: 1.2.1.38, 2.7.2.8
Location: Mitochondrion
General function: Involved in acetylglutamate kinase activity
Specific function: N-acetyl-L-glutamate 5-semialdehyde + NADP(+) + phosphate = N-acetyl-5-glutamyl phosphate + NADPH

## Pathways
Arginine and proline metabolism (ec00330)

## Reactions
Adenosine triphosphate + N-acetyl-L-glutamic acid => N-Acetyl-L-glutamyl 5-phosphate + ADP
N-Acetyl-L-glutamyl 5-phosphate + NADPH + hydron => NADP + phosphate + 2-Acetamido-5-oxopentanoic acid

## Metabolites
N-Acetyl-L-glutamyl 5-phosphate; N-acetyl-L-glutamic acid; Adenosine triphosphate; N-Acetyl-L-glutamate 5-semialdehyde; NADPH; NADP; 2-Acetamido-5-oxopentanoic acid; hydron; phosphate; ADP

## Gene Ontology
Component: mitochondrion; intracellular part; cytoplasm; cell part; organelle; membrane-bounded organelle; intracellular membrane-bounded organelle
Function: binding; protein dimerization activity; oxidoreductase activity, acting on the aldehyde or oxo group of donors; oxidoreductase activity, acting on the aldehyde or oxo group of donors, NAD or NADP as acceptor; nucleotide binding; N-acetyl-gamma-glutamyl-phosphate reductase activity; oxidoreductase activity; acetylglutamate kinase activity; kinase activity; catalytic activity; transferase activity; protein binding; NAD or NADH binding; transferase activity, transferring phosphorus-containing groups
Process: cellular amino acid metabolic process; glutamine family amino acid metabolic process; arginine biosynthetic process; oxidation reduction; arginine metabolic process; metabolic process; cellular amino acid biosynthetic process; cellular metabolic process; cellular amino acid and derivative metabolic process

## References
PMID 1851947, PMID 9169868, PMID 1649049, PMID 14562106, PMID 17330950, PMID 17563356, PMID 18407956